# hsa-miR-708-3p

Organism: Homo sapiens
Source: DIANA-TarBase

Experimentally supported targets (28):
EFR3A LNPEP KIF5C FKBP4 CTSO CFL1 ARF3 GREM1 CYB5R3 VEGFA SMKR1 SRSF1 TANC2 BCOR PPP1CC RHOBTB3 ONECUT2 RBM12 BIN1 STK4 CYP51A1 RAB2A NF2 CDC23 SOCS6
PPRC1 ZNF207 THY1
